Subunit: IL1R1
Organism: Homo sapiens

Complexes listed under this subunit:
1. IL1B, IL1R1 [PDB; PDB:4gaf, PDB:1itb]
2. Interleukin-1 antagonist complex: IL1R1, IL1RN [ComplexPortal, PDB, hu.MAP3; PMID 30893590, 31281320, 27264686, 23847621, 28534174, 14755292, 33391283, 28495184; PDB:1IRA, PDB:1ira, PDB:1ILR]